The Ca2+-dependent Phospholipid Scramblase (Scramblase) Family (TC 9.A.36)
============================================================

Transporter Classification Database family. Class 9: Incompletely Characterized Transport Systems; subclass 9.A: Recognized transporters of unknown biochemical mechanism.

Phospholipid scramblases are a group of homologous proteins that are conserved in all eukaryotic and some prokaryotic organisms. They are believed to be involved in destroying plasma membrane phospholipid asymmetry at critical cellular events like cell activation, injury and apoptosis. However, a detailed mechanism of phospholipid scrambling still awaits elucidation. The most studied member of this family, phospholipid scramblase 1 (PLSCR1) (a 37 kDa protein), is involved in rapid Ca2+-dependent transbilayer redistribution of plasma membrane phospholipids (Pomorski and Menon, 2006; Sahu et al., 2007). The function of PLSCR1 as a phospholipid translocator has been challenged and that PLSCR1 acts as signaling molecule. It has been shown to be involved in protein phosphorylation and as a potential activator of genes in response to interferon and other cytokines. Interferon induced rapid biosynthesis of PLSCR1, targets some of the protein into the nucleus, where it binds to the promoter region of the inositol 1,4,5-triphosphate (IP3) receptor type 1 (IP3R1) gene and induces its expression. Palmitoylation of PLSCR1 acts as a switch, controlling its localization either to the PM or inside the nucleus (Sahu et al., 2007).

Human phospholipid scramblase 1 (SCR) is believed to be an intrinsic membrane protein catalyzing transbilayer phospholipid transfer in the absence of ATP, but a role as a nuclear transcription factor has also been proposed, either in addition or alternatively to its capacity to facilitate phospholipid flip-flop. A predicted α-helix (aa residues 288-306) located near the C-terminus has been alternatively proposed as a transmembrane domain or as a protein core structural element. Posada et al. 2013 showed that the 288-306 peptide of SCR becomes membrane inserted in the presence of lipid bilayers in agreement with the possibility that SCR is an integral membrane protein.

Human SCR consists of a large cytoplasmic domain and a small presumed transmembrane domain near the C-terminal end of the protein. A SCRΔ mutant lacking the C-terminal portion (last 28 aa) revealed the importance of this C-terminal moiety for protein function and calcium-binding affinity. The cytoplasmic domain showed high affinity for lipid membranes and behaved like an intrinsic membrane protein. Phosphatidylserine may be important for the SCR cytoplasmic domain to be electrostatically anchored to the plasma membrane inner surface. SCR is an integral membrane protein in which both the transmembrane domain and the cytoplasmic moiety play a role in membrane docking.

Scramblases have properties that facilitate lipid flip-flop from one membrane leaflet to another. Scramblases and similar transmembrane proteins could also affect the translocation of other amphiphilic molecules, including cell-penetrating (CP) or antimicrobial peptides (AMPs). Bartoš et al. 2021 studied the effect of transmembrane proteins on the translocation of amphiphilic peptides through the membrane. They demonstrated that transmembrane proteins with a hydrophilic patch enhance the translocation of amphiphilic peptides by stabilizing the peptide in the membrane.

Lipid transbilayer movement (flip-flop) is regulated by membrane proteins that are involved in homeostasis and signaling in eukaryotic cells. In the plasma membrane, an asymmetric lipid composition is maintained by energy-dependent unidirectional transport. Energy-independent flip-flop promotion by phospholipid scramblases disrupts the asymmetry in several physiological processes, such as apoptosis and blood coagulation. In the endoplasmic reticulum, rapid flip-flop is essential for bilayer integrity because phospholipids are synthesized only in the cytoplasmic leaflet. Phospholipid scramblases are also involved in lipoprotein biogenesis, autophagosome formation, and viral infection. Although several scramblases have been identified and investigated, the precise flip-flop promotion mechanisms are not fully understood. Model transmembrane peptides are valuable tools for investigating the general effects of lipid-peptide interactions (Nakao and Nakano 2022).

The generalized transport reaction proposed for scramblases is:

phospholipid (inner leaflet) phospholipid (outer leaflet)